A KEGG ortholog group

Diseases
* Retinitis pigmentosa (H00527)
* Leber congenital amaurosis (H00837)

Functional classification
* KEGG Orthology (KO) > Brite Hierarchies > Protein families: signaling and cellular processes > Cilium and associated proteins
* Cilium and associated proteins > Motile cilia and associated proteins > Sperm associated proteins

This ortholog is spermatogenesis-associated protein 7.
KEGG ortholog K19655
Symbol: SPATA7

Genes in model organisms
* Homo sapiens (human): SPATA7
* Mus musculus (house mouse): Spata7
* Rattus norvegicus (rat): Spata7
* Danio rerio (zebrafish): spata7

References
* Eblimit A et al. Spata7 is a retinal ciliopathy gene critical for correct RPGRIP1 localization and protein trafficking in the retina. Hum Mol Genet 24:1584-601 (2015) doi:10.1093/hmg/ddu573
* Wang H et al. Mutations in SPATA7 cause Leber congenital amaurosis and juvenile retinitis pigmentosa. Am J Hum Genet 84:380-7 (2009) doi:10.1016/j.ajhg.2009.02.005
